Possible Homo sapiens genes, matched automatically to the figure's text: BCR, LYN, SYK

Caption: Activation of a B-cell and its regulation by miR-155. When B-cell receptor is activated by the F(ab')2 of antibody in general, a cytoplasmic protein tyrosine kinase Lyn activates a downstream tyrosine kinase Syk, followed by the initiation of the ITAM-mediated signalling pathway. When B cells are activated by the whole molecule of antibody, but not by F(ab')2, the activated Lyn phosphorylates Syk as well as ITIM in the cytoplasmic region of FcγRIIB. Tyrosine-phosphorylated ITIM then recruits SHIP1 as well as other negative regulators, leading to cell inactivation. miR-155 impairs SHIP1 expression, leading to enhanced B-cell activation in response to the whole molecule of antibody. Note that an intact antibody in general can be cleaved by pepsin protease into an F(ab')2 fragment and an Fc fragment. ITAM, immunoreceptor tyrosine-based activation motif; ITIM, immunoreceptor tyrosine-based inhibitory motif.
Paper: Physiological roles of miR-155. Ryuichi Mashima. Immunology. 2015 Jul;145(3):323-333. PMC4479532, F3
Pathway figure: Activation of a B-cell and its regulation by miR-155
